Serine/threonine-protein kinase BCK1/SLK1/SSP31 (BCK1, YJL095W, UniProt Q01389)

Organism: Saccharomyces cerevisiae S288C
EC: 2.7.11.1
General function: response to nutrient
Specific function: Serine/threonine protein kinase involved in a signal transduction pathway that plays a role in yeast cell morphogenesis and cell growth. This pathway seems to start by SMP3; then involve the kinase PKC1 that may act on this kinase. BCK1 probably phosphorylates MKK1 and MKK2 which themselves phosphorylate the MPK1 kinase.

Pathways
Stress-activated signalling pathways: cell wall stress test 1 (PW007861)

Gene Ontology
Function: ATP binding; cytoplasm; regulation of fungal-type cell wall organization; protein phosphorylation; protein tyrosine kinase activity; intracellular signal transduction; establishment of cell polarity; pexophagy; MAP kinase kinase kinase activity; response to acidic pH; endoplasmic reticulum unfolded protein response; response to nutrient